Type: metabolite

Targets:
P2Y14 receptor [P2ry14] (agonist, full agonist; pEC50 7.2; mouse; PMID 11735218)
P2Y14 receptor [P2ry14] (agonist, full agonist; pEC50 7.0; rat; PMID 11735218)
P2Y14 receptor [P2RY14] (agonist, full agonist; pEC50 7.2; human; PMID 19339661)

Ligand: UDP-glucuronic acid